iEcDH1_1363: Anaplerotic Reactions
Organism: Escherichia coli DH1
8 reactions and 10 genes.
The model file names no subsystems; reactions are grouped by the subsystem or pathway that their identifiers have in BiGG, VMH, KEGG or MetaCyc, so a group may be only a fragment of its pathway.

1. Isocitrate lyase, EC 4.1.3.1
   Isocitrate => Glyoxylate + Succinate  (cytosol)
   Genes: EcDH1_3982

2. Malate synthase, EC 2.3.3.9
   Acetyl-CoA + Glyoxylate + H2O => CoA + H+ + L-Malate  (cytosol)
   Genes: EcDH1_3983 or EcDH1_0721

3. Malic enzyme (NAD), EC 1.1.1.38, 1.1.1.39
   L-Malate + NAD+ => CO2 + NADH + Pyruvate  (cytosol)
   Genes: EcDH1_2168

4. Malic enzyme (NADP), EC 1.1.1.40
   L-Malate + NADP+ => CO2 + NADPH + Pyruvate  (cytosol)
   Genes: EcDH1_1207

5. Inorganic diphosphatase, EC 3.6.1.1
   H2O + Diphosphate => H+ + 2 Phosphate  (cytosol)
   Genes: EcDH1_0944 or EcDH1_3767 or EcDH1_1167

6. Inorganic triphosphatase, EC 3.6.1.25
   H2O + Inorganic triphosphate => H+ + Phosphate + Diphosphate  (cytosol)
   Genes: EcDH1_1167 or EcDH1_0944

7. Phosphoenolpyruvate carboxylase, EC 4.1.1.31
   CO2 + H2O + Phosphoenolpyruvate => H+ + Oxaloacetate + Phosphate  (cytosol)
   Genes: EcDH1_4030

8. Phosphoenolpyruvate carboxykinase, EC 4.1.1.49
   ATP + Oxaloacetate => ADP + CO2 + Phosphoenolpyruvate  (cytosol)
   Genes: EcDH1_0310

Genes: EcDH1_3982, EcDH1_3983, EcDH1_0721, EcDH1_2168, EcDH1_1207, EcDH1_0944, EcDH1_3767, EcDH1_1167, EcDH1_4030, EcDH1_0310